Organism: Mus musculus
Source: PhosphoSitePlus regulatory sites

Modified sites with a known effect (4):
- Y76 phosphorylation: SLGLPKVyLSPGSRS | process: carcinogenesis, induced; cell growth, induced | PMID 23007395
- S78 phosphorylation: GLPKVYLsPGSRSRD | function: activity, inhibited | process: apoptosis, altered | note: S78 phosphorylation limits p21 inhibition of Cdk2. S78 regulates apoptosis in response to cisplatin. | PMID 21325496
- T140 phosphorylation: QGRKRRQtSLTDFYH | function: protein stabilization; intracellular localization; activity, inhibited | note: localized to cytoplasm | PMID 21791608; 24848107
- S141 phosphorylation: GRKRRQTsLTDFYHS | function: protein stabilization; intracellular localization; activity, inhibited | note: localized to cytoplasm | PMID 21791608; 24848107

Protein: Cdkn1a (cyclin dependent kinase inhibitor 1A)
Protein type: Cell cycle regulation; Inhibitor
UniProt: P39689
